MNXR203861: reaction in the MetaNetX namespace

Reaction: 12-HT or M-VI, 12-hydroxy tacrolimus + NADP(+) + H2O = H(+) + O2 + Tacrolimus + NADPH
Mass and charge balanced.
Compounds:
- 12-HT or M-VI, 12-hydroxy tacrolimus (MNXM1560247; vmhM:12htacr), C44H69NO13, charge 0, SMILES C=CCC1/C=C(/C)CC(C)CC(OC)C(O)C(OC)C2OC(O)(C(=O)C2C)C(=O)N2CCCCC2C(=O)OC(C(C)=CC2CCC(O)C(OC)C2)C(C)C(O)CC1=O
- NADP(+) (MNXM5; chebi:58349), C21H25N7O17P3, charge -3, SMILES NC(=O)C1=CC=C[N+]([C@@H]2O[C@H](COP(=O)([O-])OP(=O)([O-])OC[C@H]3O[C@@H](N4C=NC5=C4N=CN=C5N)[C@H](OP(=O)([O-])[O-])[C@@H]3O)[C@@H](O)[C@H]2O)=C1
- H2O (WATER; mnx:WATER), H2O, charge 0, SMILES [H]O[H]
- H(+) (MNXM1; mnx:PROTON), H, charge 1, SMILES [H+]
- O2 (MNXM735438; chebi:15379), O2, charge 0, SMILES O=O
- Tacrolimus (MNXM737804; hmdb:HMDB0015002), C44H69NO12, charge 0, SMILES C=CC[C@@H]1/C=C(/C)C[C@H](C)C[C@H](OC)[C@H]2O[C@@](O)(C(=O)C(=O)N3CCCC[C@H]3C(=O)O[C@H](/C(C)=C/[C@@H]3CC[C@@H](O)[C@H](OC)C3)[C@H](C)[C@@H](O)CC1=O)[C@H](C)C[C@@H]2OC
- NADPH (MNXM738702; chebi:57783), C21H26N7O17P3, charge -4, SMILES NC(=O)C1=CN([C@@H]2O[C@H](COP(=O)([O-])OP(=O)([O-])OC[C@H]3O[C@@H](N4C=NC5=C4N=CN=C5N)[C@H](OP(=O)([O-])[O-])[C@@H]3O)[C@@H](O)[C@H]2O)C=CC1

The same reaction in each source database:
- VMH 12HTACRhr: O2 + h + Nicotinamide adenine dinucleotide phosphate - reduced + Tacrolimus => Water + Nicotinamide adenine dinucleotide phosphate + 12-HT or M-VI, 12-hydroxy tacrolimus
